# protein BEAN1
KEGG ortholog K19324
Symbol: BEAN1

[Pathways]
  Spinocerebellar ataxia (map05017)

[Diseases]
  Spinocerebellar ataxia (SCA) (H00063)

[Genes in model organisms]
  Homo sapiens (human): BEAN1
  Mus musculus (house mouse): Bean1
  Rattus norvegicus (rat): Bean1
  Danio rerio (zebrafish): bean1

[References]
  Sato N et al. Spinocerebellar ataxia type 31 is associated with "inserted" penta-nucleotide repeats containing (TGGAA)n. Am J Hum Genet 85:544-57 (2009) doi:10.1016/j.ajhg.2009.09.019
